PPP1CB: pathway-derived functional interactions
Reactome functional interaction network. Organism: Homo sapiens.

PPP1CB acts on [activation, catalysis] PLK1.
PPP1CB acts on [catalysis] ARAF, BRAF, PLIN1, RAF1, YWHAB.
PPP1CB inhibits (-) [inhibition] CALM3, CIT, CRY1, CRY2, CSNK1D, CSNK1E, MYLK, PER1, PER2, PER3, RAC1.
PPP1CB inhibits (-) and is acted on by [activation, inhibition] CSNK2A1, CSNK2A2, CSNK2B.
PPP1CB inhibits (-) and is acted on by [catalysis, inhibition] RHOA, RHOB, RHOC.
PPP1CB is acted on by [activation] OPTN.
PPP1CB is acted on by [catalysis] ROCK1, ROCK2.
PPP1CB is functionally linked, without direction, to [catalysis, inhibition] MYH10, MYH11, MYH14, MYH9, MYL12B, MYL6, MYL9, PAK1.
PPP1CB is functionally linked, without direction, to [same complex, shared input] PPP1R14A, SMAD7, TGFB1, TGFBR1, TGFBR2, ZFYVE9.
PPP1CB is functionally linked, without direction, to [same complex] MRAS, PPP1CA, PPP1CC, PPP1R12A, PPP1R12B, PPP1R15A, SHOC2.